ATG17 (SGD:S000004415)
GO-CAM causal activity model. Organism: Saccharomyces cerevisiae S288C.

Annotated activities:
- ATG17 has SNARE binding; input VAM7; part of cellular response to nitrogen starvation [direct assay: PMID 26774783]
- ATG17 has molecular adaptor activity [genetic interaction: PMID 17295840]
- ATG17 acts in positive regulation of autophagosome size [mutant phenotype: PMID 18077553]
- ATG17 acts in autophagosome assembly (part of cellular response to nitrogen starvation) [direct assay: PMID 18725539]
- ATG17 acts in piecemeal microautophagy of the nucleus [mutant phenotype: PMID 18701704]
- ATG17 acts in pexophagy [mutant phenotype: PMID 15901835]
- ATG17 acts in nucleophagy [mutant phenotype: PMID 22768199]
- ATG17 acts in protein localization to phagophore assembly site (input VAM7) [direct assay: PMID 26774783]
- ATG17 acts in autophagy of mitochondrion [mutant phenotype: PMID 19793921]
- ATG17 acts in positive regulation of autophagosome assembly [genetic interaction: PMID 18077553]
- ATG17 acts in autophagosome assembly [mutant phenotype: PMID 15743910]
- ATG17 has protein kinase activator activity [mutant phenotype: PMID 10995454]
Other statements:
- ATG17 (located in cytoplasm) [direct assay: PMID 18725539]
- ATG17 (located in nucleus) [high throughput direct assay: PMID 26928762]
- ATG17 (located in phagophore assembly site) [direct assay: PMID 15901835]
- ATG17 (located in vacuole-isolation membrane contact site) [direct assay: PMID 23549786]
- ATG17 (part of Atg1/ULK1 kinase complex) [physical interaction: PMID 15743910]